Pathway figure: Ingenuity Pathway Analysis showing the plasma membrane and extracellular proteins directly related to YAP1
Paper: YAP1 is an independent prognostic marker in pancreatic cancer and associated with extracellular matrix remodeling. Qimin Zhou, et al. J Transl Med. 2020;18:77. PMC7017485, F4
Text mining of the figure suggests these Homo sapiens genes: FGF1, BMP2, EDN1, THBS1, PDGFB, PIEZO2, FN1, IGFBP7, AREG, TRIP6, WDR1, IGF2, NPPA, SCNN1D, DEFA6, PRRG2, PIEZO1, MSLN, RASSF8, LRP6, SV2B, CDH1, IGF1R, DMD, USP9X, APP, AMOT, PRNP, DCC, OCLN, PTCH1, MPP7, BMPR1B, CTNNA2, VCAM1, TJP2, ERBB4, CD36, CCDC85C, DAG1, MPDZ, LIFR, EGFR, NF2, PARD3, ZYX, NEGR1, AGRN, CDH3, PATJ

Caption: Ingenuity Pathway Analysis showing the plasma membrane and extracellular proteins directly related to YAP1. The relation to proteins involved in mechanotransduction include the cell membrane protein PATJ (crumbs cell polarity complex component), which is directly related to YAP1 and is also interacting with PIEZO1, the Piezo type mechanosensitive ion channel component 1. YAP1 is also an indirect regulator of both PIEZO1 and PIEZO2. Further, the cytokine endothelin 1 (EDN1) is directly related to YAP1 and is also a regulator of the degenerin/epithelial sodium channels (DEG/ENaC, here marked as SCNN1A, SCNN1B, SCNN1G, SCNN1D). Tight junction signaling proteins related to YAP1 include CTNNA1, MPDZMPP5, OCLN, PATJ, TJP2. Epithelial adherens junction signaling proteins related to YAP1 include CDH1, CTNNA1, CTNNA2, EGFR, FGF1, PARD3, ZYX. Examples of secreted proteins involved in creating a pro-fibrotic microenvironment include AREG, CTGF, CYR61, FGF1, and MSLN and these YAP1 target genes are highlighted and were chosen for further in vitro confirmation
